Pathway figure: Illustration of the Insulin Pathway and its Potential Contribution to High Salt-Induced Insulin Resistance in Dahl S rats
Paper: Important genetic checkpoints for insulin resistance in salt-sensitive (S) Dahl rats. Marlene F Shehata. Cardiovasc Diabetol. 2008;7:19-19. PMC2459151, F2
Automatic matches of the figure's words to Homo sapiens gene names (unchecked): AKT1, PIK3R5, AKT2, PIK3CG, PIK3R3, PIK3R6, AKT3, IRS1, PIK3CA, PIK3R4, PIK3CD, PIK3CB, IRS2

Caption: Illustration of the Insulin Pathway and its Potential Contribution to High Salt-Induced Insulin Resistance in Dahl S rats. When insulin activates the insulin receptor in vivo, tyrosine phosphorylation of the IRS-1 and IRS-2 activates phosphoinositide 3 kinase (PI3K) enzyme, whose activation in turn stimulates the serine phosphorylation of Akt (Protein kinase B) [108]. The latter enzyme (PKB) stimulates glucose transport in muscle and adipose tissue through the stimulated translocation of glucose transporter GLUT4 isoform [109]. PKB also stimulates glycogen synthesis in the liver and muscle, and stimulates lipogenesis in adipose tissue. Existence of variants in genes encoding IRS-1 and/or-2 and glucose transporter proteins might impair insulin signaling by suppressing the IRS-1 and/or -2 mRNA levels, protein levels and activity or enhancing serine phosphorylation of IRS-1 and -2 resulting in high salt-induced insulin resistance in Dahl S rats.
